Reaction: reduced [NADPH--hemoprotein reductase] + dihydromonacolin L carboxylate + O2 = oxidized [NADPH--hemoprotein reductase] + monacolin L carboxylate + 2 H2O
Not balanced or not checked.

The same reaction in each source database:
- Rhea: dihydromonacolin L carboxylate + reduced [NADPH--hemoprotein reductase] + O2 = monacolin L carboxylate + oxidized [NADPH--hemoprotein reductase] + 2 H2O + H(+)

Names: dihydromonacolin L hydroxylase
EC numbers: 1.14.14.124 (dihydromonacolin L hydroxylase)
Source identifiers: Rhea 42368
MetaNetX MNXR168169
